Regulon: GcvA regulon
Organism: Erwinia amylovora ATCC 49946
Source: RegPrecise 3
Regulator type: Transcription factor
Regulation mode: dual
Size: 4 genes in 2 operons
Method: comparative genomics reconstruction; positions are relative to the first gene's start codon
Biological process: Glycine metabolism
Effector: Glycine
Regulator family: LysR
Regulator locus tag: EAM_2719
Regulog: GcvA - Enterobacteriales

Regulated operons:
- gcvT-gcvH-gcvP. Sites: TTGAAATATTCTAAT at -340 (score 5.2); ATTAGTTTAAATAAT at -308 (score 4.5). Genes: gcvT (EAM_2791): Aminomethyltransferase (glycine cleavage system T protein) (EC 2.1.2.10); gcvH (EAM_2790): Glycine cleavage system H protein; gcvP (EAM_2789): Glycine dehydrogenase [decarboxylating] (glycine cleavage system P protein) (EC 1.4.4.2).
- gcvA. Site: ATAAAAAAAACTAAT at -71 (score 5.4). Genes: gcvA (EAM_2719): Glycine cleavage system transcriptional activator GcvA.
